Organism: Homo sapiens
Source: PhosphoSitePlus regulatory sites

Modified sites with a known effect (1):
- S6 phosphorylation: __MASPGsGFWSFGS | function: enzymatic activity, induced | process: transcription, induced | PMID 31182548

Protein: GAD2 (glutamate decarboxylase 2)
Protein type: Amino Acid Metabolism - alanine, aspartate and glutamate; Carbohydrate Metabolism - butanoate; EC 4.1.1.15; Lyase; Other Amino Acids Metabolism - beta-alanine; Other Amino Acids Metabolism - taurine and hypotaurine
UniProt: Q05329
